Text mining of the figure suggests these Homo sapiens genes: TMPRSS2, TMPRSS4, HGF, ITGA5, SRC, RAC1, RAC2, MTOR

Caption: The HGF/c-Met cell survival pathway is activated by matriptase, hepsin, and TMPRSS2. Similarly, matriptase and hepsin are able to cleave and activate pro-MSP-1, and pro-uPA, and activate RON, and bind to uPAR receptors, respectively. The PAR-2/NFκB pathway is activated by matriptase and TMPRSS2. TMPRSS4 is associated with signaling through the ITG-α5 pathway. Other substrates of matriptase include CDCP1/TRASK/SIMA135 (not shown) and PDGF-D (not shown) and prostasin. Matriptase was also shown to be a substrate of both hepsin and TMPRSS2. HAI-1 and HAI-2 are cell-surface endogenous inhibitors of both matriptase and hepsin
Paper: The Role of Type II Transmembrane Serine Protease Mediated Signaling in Cancer. Lauren M. Tanabe, et al. FEBS J. ;284(10):1421-1436. PMC5432387, F1
Pathway figure: Type II Transmembrane Serine Protease Mediated Signaling in Cancer
